RHEA:18277: thiol S-methyltransferase

Enzyme classification: EC 2.1.1.9, thiol S-methyltransferase
Equation: a thiol + S-adenosyl-L-methionine = a methyl thioether + S-adenosyl-L-homocysteine + H(+)
Left side:
- a thiol [thiol]: CHEBI:29256; formula HSR, charge 0; SMILES *S
- S-adenosyl-L-methionine [S-adenosyl-L-methionine zwitterion]: CHEBI:59789; formula C15H23N6O5S, charge 1; SMILES C[S+](CC[C@H]([NH3+])C(=O)[O-])C[C@H]1O[C@@H](n2cnc3c(N)ncnc32)[C@H](O)[C@@H]1O
Right side:
- a methyl thioether [methyl sulfide]: CHEBI:86315; formula CH3SR, charge 0; SMILES *SC
- S-adenosyl-L-homocysteine [S-adenosyl-L-homocysteine zwitterion]: CHEBI:57856; formula C14H20N6O5S, charge 0; SMILES Nc1ncnc2c1ncn2[C@@H]1O[C@H](CSCC[C@H]([NH3+])C(=O)[O-])[C@@H](O)[C@H]1O
- H(+) [hydron]: CHEBI:15378; formula H, charge 1; SMILES [H+]
Reaction SMILES (left to right): *S.C[S+](CC[C@H]([NH3+])C(=O)[O-])C[C@H]1O[C@@H](N2C=NC3=C2N=CN=C3N)[C@H](O)[C@@H]1O>>*SC.NC1=NC=NC2=C1N=CN2[C@@H]1O[C@H](CSCC[C@H]([NH3+])C(=O)[O-])[C@@H](O)[C@H]1O.[H+]
Status: approved, chemically balanced.
Gene Ontology function: GO:0018708 thiol S-methyltransferase activity
Cross-references: MetaCyc THIOL-S-METHYLTRANSFERASE-RXN; KEGG R01235
General form of 1 reaction(s):
- hydrogen sulfide + S-adenosyl-L-methionine = methanethiol + S-adenosyl-L-homocysteine (RHEA:87155)

Enzymes curated in Swiss-Prot (7 proteins, 5 organisms):
- Arabidopsis thaliana (Mouse-ear cress): HOL2, Probable thiol methyltransferase 1 (O80562; experimental; PMID:19419967); HOL3, Probable thiol methyltransferase 2 (Q6AWU6; experimental; PMID:19419967)
- Aspergillus fumigatus (strain ATCC MYA-4609 / CBS 101355 / FGSC A1100 / Af293) (Neosartorya fumigata): tmtA, Gliotoxin thiomethyltransferase GtmA (Q4X158; experimental; PMID:25062268, PMID:25126990)
- Homo sapiens (Human): TMT1B, Thiol S-methyltransferase TMT1B (Q6UX53; physiological direction left-to-right; experimental; PMID:33649426, PMID:37137720); TMT1A, Thiol S-methyltransferase TMT1A (Q9H8H3; physiological direction left-to-right; experimental; PMID:37137720)
- Mus musculus (Mouse): Tmt1b, Thiol S-methyltransferase TMT1B (Q9DD20; physiological direction left-to-right; by similarity)
- Rattus norvegicus (Rat): Tmt1b, Thiol S-methyltransferase TMT1B (Q562C4; physiological direction left-to-right; by similarity)

Literature: PMID:19419967, PMID:485170, PMID:623768
